Regulon: BirA regulon
Species: Chlorobium phaeobacteroides DSM 266
Database: RegPrecise 3
Biological process: Biotin biosynthesis
Effector: Biotin
Regulator family: BirA
Regulator locus tag: Cpha266_0111
Regulog: BirA - Chlorobiales
Regulator type: Transcription factor
Regulation mode: repressor
Size: 7 genes in 1 operons
Method: comparative genomics reconstruction; positions are relative to the first gene's start codon

Regulated operons:
Operon birA-bioB-bioF-bioG-bioC-bioD-bioA
  Site: TTGTCAAC-(16)-GTTTACAA at -74 (score 8.9)
  birA (Cpha266_0111): Biotin-protein ligase (EC 6.3.4.15) / Biotin operon repressor
  bioB (Cpha266_0112): Biotin synthase (EC 2.8.1.6)
  bioF (Cpha266_0113): 8-amino-7-oxononanoate synthase (EC 2.3.1.47)
  bioG (Cpha266_0114): Biotin synthesis protein bioG
  bioC (Cpha266_0115): Biotin synthesis protein bioC
  bioD (Cpha266_0116): Dethiobiotin synthetase (EC 6.3.3.3)
  bioA (Cpha266_0117): Adenosylmethionine-8-amino-7-oxononanoate aminotransferase (EC 2.6.1.62)
